Corrigendum: Genetic Regulation of Alginate Production in Azotobacter vinelandii a Bacterium of Biotechnological Interest: A Mini-Review
Corrigendum: Genetic Regulation of Alginate Production in Azotobacter vinelandii a Bacterium of Biotechnological Interest: A Mini-Review. Cinthia Núñez, et al. Front Microbiol. 2022;13:940908. PMC9231477, F1

Alginate synthesis in Azotobacter vinelandii. (A) Biosynthetic pathway. The enzymes (red) as well as the substrates (blue) for alginate production are indicated. (B) Genetic arrangement of alginate biosynthetic genes. The experimentally determined promoters are indicated by vertical black lines. algD transcription starts from three promoters (for details, see the text). The nature of the internal promoters upstream alg8, algG, and algA is unknown. Genes are not shown at scale.
